# glutamine amidotransferase-like class 1 domain-containing protein 3, mitochondrial
KEGG ortholog K27835
Symbol: GATD3, ES1

Genes in model organisms
- Homo sapiens (human): GATD3B, GATD3
- Rattus norvegicus (rat): Gatd3a
